Pathway figure: Deubiquitinases in Cancers: Aspects of Proliferation, Metastasis, and Apoptosis
Paper: Deubiquitinases in Cancers: Aspects of Proliferation, Metastasis, and Apoptosis. Jiaqi LIU, et al. Cancers (Basel). 2022 Jul;14(14):3547. PMC9323628, F3
Possible Homo sapiens genes, matched automatically to the figure's text: USP14, USP16, USP7, USP19, USP22, UCHL1, MYC, OTUB1, USP12, USP10, USP26, AR, USP11, BAP1, PSMD14, EGFR, FOXM1

Caption: Roles of deubiquitinases (DUBs) in breast and prostatic cancer. The right panel describes the DUBs that related to the breast cancer. Breast cancer is linked to the ER signaling pathway, and the DUBs, such as UCHL1, USP1, USP7, USP11, and USP22 could regulate the ER signaling pathway and thus affect the cell cycle. Besides, DUBs such as BAP1, and USP14 act on KFL5 and AR respectively and play roles in proliferation. DUBs such as USP21 participate in cell death of the cancer cells. The left panel shows the prostatic cancer related DUBs. Prostatic cancer is linked to the AR signaling pathway. DUBs such as USP7, USP10, USP12, USP14, USP22, and USP26 stabilize the AR related proteins and affect various cellular events. In addition, DUBs such as USP7, USP14, USP16, USP19, USP22, and UCHL1 target on c-Myc and p53 that are related to the cell proliferation and cell death. Lastly, and DUBs such as OTUB1, and UCHL1 regulate the EMT and thus affect the metastasis. Detailed mechanisms can be referred to the main text.
